# NCOA4 (nuclear receptor coactivator 4)

Organism: Homo sapiens
Source: CollecTRI
Content: signed transcription factor to target gene interactions collected from curated and text-mined resources

Activated targets (3):
- TFF1 (trefoil factor 1): TRRUST (sign from the factor's usual mode); PMID 15772083
- AR (androgen receptor): TRRUST; PMID 16110473, 18156210
- KLK3 (kallikrein related peptidase 3): SIGNOR, TRRUST; PMID 18649734
